Regulator: RORC
Type: protein
Organism: Homo sapiens
Identifier: P51449
Protein name: Nuclear receptor ROR-gamma

Targets:
RORC up-regulates Th17 (phenotype) (indirect). PMID 16990136
RORC increases the expression of ARNTL by transcriptional regulation. PMID 24737872
RORC up-regulates IL17A by transcriptional regulation. PMID 16990136